pantothenate biosynthetic process (GO:0015940)
GO-CAM causal activity model. Organism: Schizosaccharomyces pombe.
Changed ppc1 to ptk1, and localised (R)-pantothenate to the cytosol, for joining with CoA biosynthesis model
NEEDS WORK, CONFUSING!
Gene products: ecm31, pan5, pan6, ptk1

Activities:
1. 3-methyl-2-oxobutanoate hydroxymethyltransferase activity, enabled by ecm31 [biological aspect of ancestor: GO_REF:0000033]
   (6R)-5,10-methylenetetrahydrofolate(2-) (located in mitochondrion) + 3-methyl-2-oxobutanoate (located in mitochondrion) => (6S)-5,6,7,8-tetrahydrofolate(2-) (located in mitochondrion) + 2-dehydropantoate (located in mitochondrion) [GO_REF:0000033]
   occurs in: mitochondrion [PMID 16823372]
   part of: pantothenate biosynthetic process [GO_REF:0000033]
2. 2-dehydropantoate 2-reductase activity, enabled by pan5 [biological aspect of ancestor: GO_REF:0000033]
   2-dehydropantoate (located in mitochondrion) => (R)-pantoate (located in mitochondrion) [GO_REF:0000033]
   occurs in: mitochondrion [GO_REF:0000033]
   part of: pantothenate biosynthetic process [GO_REF:0000024]
3. pantoate-beta-alanine ligase activity, enabled by pan6 [biological aspect of ancestor: GO_REF:0000033]
   (R)-pantoate (located in mitochondrion) + beta-alanine (located in cytosol) => (R)-pantothenate (located in cytosol) [GO_REF:0000033]
   occurs in: cytosol [GO_REF:0000033, PMID 16823372]
   part of: pantothenate biosynthetic process [GO_REF:0000033, PMID 15075270]
4. pantothenate kinase activity, enabled by ptk1 [biological aspect of ancestor: GO_REF:0000033]
   input: (R)-pantothenate (located in cytosol) [GO_REF:0000033, PMID 23091701]
   occurs in: cytosol [PMID 16823372]
   part of: coenzyme A biosynthetic process [GO_REF:0000033]